MNXR105235: Exchange of 7Alpha, 12Alpha-Dihydroxycholest-4-En-3-One

Reaction: 7alpha,12alpha-dihydroxycholest-4-en-3-one (MNXM741570) [side 1] = 7alpha,12alpha-dihydroxycholest-4-en-3-one (MNXM741570) [side 2]
Mass and charge balanced. Transport between compartments.
Compounds:
- 7alpha,12alpha-dihydroxycholest-4-en-3-one (MNXM741570; chebi:28477), C27H44O3, charge 0, SMILES CC(C)CCC[C@@H](C)[C@H]1CC[C@H]2[C@@H]3[C@H](O)CC4=CC(=O)CC[C@]4(C)[C@H]3C[C@H](O)[C@]12C

The same reaction in each source database:
- BiGG EX_xoldiolone_e (Exchange of 7Alpha, 12Alpha-Dihydroxycholest-4-En-3-One): 7alpha,12alpha-Dihydroxycholest-4-en-3-one [model boundary] = 7alpha,12alpha-Dihydroxycholest-4-en-3-one [extracellular]
- BiGG SK_xoldiolone_c (Sink for 7Alpha, 12Alpha-Dihydroxycholest-4-En-3-One): 7alpha,12alpha-Dihydroxycholest-4-en-3-one [model boundary] = 7alpha,12alpha-Dihydroxycholest-4-en-3-one [cytosol]
- BiGG XOLDIOLONEt (Lipid, flip-flop intracellular transport): 7alpha,12alpha-Dihydroxycholest-4-en-3-one [endoplasmic reticulum] = 7alpha,12alpha-Dihydroxycholest-4-en-3-one [cytosol]
- BiGG XOLDIOLONEtm (Lipid, flip-flop intracellular transport): 7alpha,12alpha-Dihydroxycholest-4-en-3-one [endoplasmic reticulum] = 7alpha,12alpha-Dihydroxycholest-4-en-3-one [mitochondrion]
- VMH XOLDIOLONEt: 7alpha,12alpha-Dihydroxycholest-4-en-3-one [cytosol] => 7alpha,12alpha-Dihydroxycholest-4-en-3-one [endoplasmic reticulum]
- VMH XOLDIOLONEtm: 7alpha,12alpha-Dihydroxycholest-4-en-3-one [mitochondrion] => 7alpha,12alpha-Dihydroxycholest-4-en-3-one [endoplasmic reticulum]
